Hypothesized reaction mechanism for SPL (The residues are numbered according to the protein sequence in Bs SPL)
The Enzyme-Mediated Direct Reversal of a Dithymine Photoproduct in Germinating Endospores. Linlin Yang, et al. Int J Mol Sci. 2013 Jul;14(7):13137-13153. PMC3742179, F7

Hypothesized reaction mechanism for SPL (The residues are numbered according to the protein sequence in Bs SPL). This mechanism implies that SPL uses a minimum of four H atom transfer (HAT) processes (labeled in blue numbers) in each catalytic cycle. One of the four processes occurs between a tyrosine and a cysteine, suggesting that SPL uses a novel HAT pathway for SAM regeneration. The role of Y97(Bs) in SPL catalysis needs further elucidation and is, thus, not shown here (the figure is adapted with permission from reference []. Copyright (2013) American Chemical Society).
